Caption: A network model for AP2/ERF genes response to phytohormones and regulating downstream effectors in angiosperm. Ethylene biosynthesis pathway, ethylene signaling pathway, and ripening regulators are indicated by yellow, green, and gray colors, respectively. AP2/ERF family members is boxed and filled with red color. In ethylene biosynthesis pathway, S-adenosine methionine (SAM) is converted to ethylene (ET) via an intermediate metabolites 1-aminocyclopropane-1-carboxyla (ACC), underlying the catalysis of the two enzymes 1-aminocyclopropane-1-carboxyla synthase (ACS) and oxidase (ACO). In ethylene signaling pathway, ET is firstly combined with ethylene receptor (ETR) to activate constitutive triple response (CTR), leading to expression of ethylene insensitive (EIN) and EIN-induced ethylene insensitive-like (EIL). EIL promote expression of ethylene response factor (ERF), including activator and repressor. The ERF activities are induced by auxin (IAA), cytokinin (CTK), abscisic acid (ABA), and jasmonate (JA), as well as ripening-related genes, such as RIPENING INHIBITOR (RIN), NON-RIPENING (NOR), COLORLESS NON-RIPENING (CNR), and Homeodomain-leucine zipper HOMEOBOX (HB-1). Meanwhile, ERF can reduce CTK and gibberellin (GA) levels but increase ABA biosynthesis. In ethylene responses, ERF also regulate ethylene level by enhancing and decreasing ACS/ACO activity mediated by the activators and repressors, respectively. As for effectors of plant growth, defense responses and fruit ripening, ERF can directly medium the expression by binding to GCC-box/DREB element in the promoter, and have the ability to indirectly regulate it, due to few ERFs inhibit expression of RIN, NOR, CNR, and HB-1 that can directly bind to the promoter of effectors
Paper: Multiple regulatory roles of AP2/ERF transcription factor in angiosperm. Chao Gu, et al. Bot Stud. 2017 Dec;58:6. PMC5432895, F1
Pathway figure: A network model for AP2/ERF genes response to phytohormones and regulating downstream effectors in angiosperm
